Candidate Homo sapiens genes, from OCR of the figure and alias matching: HOMER2, FGF2, FGF7, IL15, MSX1, KLF5, ELF3, CITED4, SOX17, HMGCR, SQLE, GPX3, DPP4, PAEP, MMP11, PTCH1, SFRP4, HOXA10, NR2F1, CEBPD, SERPING1, THBS2, XBP1

Caption: Spatiotemporal transcriptomic profiling reveals pronounced cellular heterogeneity of the endometrium across distinct LH stages, during which epithelial and stromal cells sequentially undergo proliferation, differentiation, and senescence/degradation, accompanied by the activation of specific signaling pathways. Notably, epithelial cholesterol is critical for ciliogenesis, and stromal-derived FGF2/7 and IL-15 coordinately regulate intercellular interactions and microenvironmental homeostasis, thereby facilitating the establishment of the implantation window
Paper: Decrypting spatiotemporal code of human endometrial receptivity. Yang Liu, et al. Nat Commun. 2026;17(NA). PMC12824326, F8
Pathway figure: Spatiotemporal transcriptome dynamics of endometrial transformation across the implantation window
